Kangen-karyu
Rattus norvegicus, Comparative Toxicogenomics Database, MeSH C468270

Kangen-karyu results in decreased expression of protein:
- Bax, Rela (PMID 17331322)
- Srebf1, Srebf2 (PMID 17524234)

Kangen-karyu results in increased expression of protein:
- Bcl2 (PMID 17331322)
- Ppara (PMID 17524234)

Kangen-karyu affects the expression of:
- Srebf1 (PMID 17883899)

Interactions in context:
- Kangen-karyu inhibits the reaction [Streptozocin results in increased expression of AGER protein] (PMID 19397970)
- Kangen-karyu inhibits the reaction [Fructose results in increased expression of BCL2 protein] (PMID 17883899)
- Kangen-karyu inhibits the reaction [Streptozocin results in increased expression of NOS2 protein] (PMID 19397970)
- Kangen-karyu inhibits the reaction [Fructose results in increased expression of PTGS2 protein] (PMID 17883899)
- Kangen-karyu inhibits the reaction [Streptozocin results in increased expression of PTGS2 protein] (PMID 19397970)

Effects on cell and tissue processes:
- Kangen-karyu affects glucose homeostasis, in Serum (PMID 25004887)
- Kangen-karyu results in increased negative regulation of glutamate secretion, neurotransmission, in CA1 Region, Hippocampal, Neurons (PMID 20155403)
- Kangen-karyu inhibits the reaction [Kainic Acid results in increased positive regulation of neuron death], in Hippocampus, Neurons, Cells, Cultured (PMID 20155403)
- Kangen-karyu inhibits the reaction [Fructose results in increased positive regulation of triglyceride biosynthetic process], in Liver (PMID 17883899)
- [Kangen-karyu affects regulation of phosphatidylinositol 3-kinase signaling] which affects production of molecular mediator involved in inflammatory response, in Kidney (PMID 25004887)
- [Kangen-karyu affects regulation of protein kinase B signaling] which affects production of molecular mediator involved in inflammatory response, in Kidney (PMID 25004887)
- Kangen-karyu affects regulation of insulin secretion involved in cellular response to glucose stimulus, in Serum (PMID 25004887)
- Kangen-karyu inhibits the reaction [Fructose results in increased regulation of NIK/NF-kappaB signaling], in Liver (PMID 17883899)
- Kangen-karyu affects regulation of triglyceride metabolic process, in Serum (PMID 17524234)
- Kangen-karyu affects regulation of triglyceride metabolic process, in Liver (PMID 17524234)
- Kangen-karyu affects triglyceride homeostasis, in Serum (PMID 17524234)
- Kangen-karyu affects triglyceride homeostasis, in Liver (PMID 17524234)
